Category: B-NHL
Organism: Homo sapiens
Source: CancerGeneCensus, tumour types somatic

Members (5):
- DDX6, FCRL4, KDSR, MUC1, NFKB2